a holo [SpnC polyketide synthase] (cpd48944) in ModelSEED biochemistry

formula C14H26N3O8PR2S, charge 0; SMILES *[NH2+][C@@H](COP(=O)([O-])OCC(C)(C)[C@@H](O)C(=O)NCCC(=O)NCCS)C(*)=O

MetaCyc SpnC-PKS

Formed in:
- NADPH + 2 H+ + Malonyl-CoA + (4S)-3,5,9-trihydroxy-4-methylundecanoyl-[SpnC polyketide synthase] + a holo [SpnD polyketide synthase] <=> H2O + NADP + CoA + CO2 + (6S)-5,7,11-trihydroxy-6-methyl-tridec-2-enoyl-[SpnD polyketide synthase] + a holo [SpnC polyketide synthase] (rxn57799)
Consumed in:
- NADPH + 2 H+ + D-methylmalonyl-CoA + 5-hydroxy-heptanoyl-[SpnB polyketide synthase] + a holo [SpnC polyketide synthase] <=> NADP + CoA + CO2 + (2S)-3,7-dihydroxy-2-methylnonanoyl-[SpnC polyketide synthase] + a holo [SpnB polyketide synthase] (rxn58136)